Reaction: Stizolobinic acid + NADPH = 5-(L-Alanin-3-yl)-2-hydroxy-cis,cis-muconate 6-semialdehyde + NADP(+)
Mass and charge balanced.

The same reaction in each source database:
- ModelSEED: NADPH + H+ + Stizolobinate = NADP + 5-(L-Alanin-3-yl)-2-hydroxy-cis,cis-muconate 6-semialdehyde

Names: 3,4-Dihydroxy-L-phenylalanine:oxygen 2,3-oxidoreductase (recyclizing); (recyclizing); 3,4-Dihydroxy-L-phenylalanine:oxygen 2,3-oxidoreductase; R04601; stizolobinate synthase
EC numbers: 1.13.11.30 (stizolobinate synthase)
Source identifiers: ModelSEED rxn03156
MetaNetX MNXR195781
